Enzyme: Deleted entry
EC 2.1.1.149
Class: Transferases > Transferring one-carbon groups > Methyltransferases

Comment
* Deleted entry: myricetin O-methyltransferase. Now covered by EC 2.1.1.267, flavonoid 3',5'-methyltransferase.

History
* EC 2.1.1.149 created 2003, modified 2011, deleted 2013
